# L-glutamate:methylamine 1,3-dicarboxypropyltransferase (N-methyl-L-glutamate-forming)
KEGG reaction R01586

[Equation]
Methylamine + L-Glutamate <=> Ammonia + N-Methyl-L-glutamate

[Compounds]
Ammonia (C00014, NH3)
L-Glutamate (C00025, C5H9NO4)
Methylamine (C00218, CH5N)
N-Methyl-L-glutamate (C01046, C6H11NO4)

[Substrate-product pairs]
Methylamine / N-Methyl-L-glutamate (RC00554)
Ammonia / L-Glutamate (RC02799)

[Pathways]
Methane metabolism (map00680)
Metabolic pathways (map01100)
Microbial metabolism in diverse environments (map01120)

[Enzymes]
methylamine---glutamate N-methyltransferase (EC 2.1.1.21)

[Orthologs]
methylamine---glutamate N-methyltransferase subunit A (mgsA, K22081)
methylamine---glutamate N-methyltransferase subunit B (mgsB, K22082)
methylamine---glutamate N-methyltransferase subunit C (mgsC, K22083)

[Comment]
methylamine-glutamate N-methyltransferase

[Cross-references]
RHEA: 15840

[References]
Shaw WV et al. The enzymatic synthesis of N-methylglutamic acid. J Biol Chem 241:935-45 (1966) PMID:5905132
Latypova E et al. Genetics of the glutamate-mediated methylamine utilization pathway in the facultative methylotrophic beta-proteobacterium Methyloversatilis universalis FAM5. Mol Microbiol 75:426-39 (2010) PMID:19943898
